Immune Checkpoint Inhibitors
Mus musculus, Comparative Toxicogenomics Database, MeSH D000082082

Interactions in context:
- Immune Checkpoint Inhibitors inhibits the reaction [sodium arsenite results in decreased expression of GZMB protein] (PMID 34166680)
- Immune Checkpoint Inhibitors inhibits the reaction [sodium arsenite results in decreased expression of IFNG protein] (PMID 34166680)
- Immune Checkpoint Inhibitors inhibits the reaction [sodium arsenite results in decreased expression of PRF1 protein] (PMID 34166680)

Effects on cell and tissue processes:
- Immune Checkpoint Inhibitors inhibits the reaction [sodium arsenite results in decreased CD8-positive, alpha-beta cytotoxic T cell differentiation], in Lung, T-Lymphocytes (PMID 34166680)
- Immune Checkpoint Inhibitors inhibits the reaction [sodium arsenite results in increased positive regulation of regulatory T cell differentiation], in Lung, T-Lymphocytes (PMID 34166680)
